epomediol
Rattus norvegicus, Comparative Toxicogenomics Database, MeSH C031365

Epomediol results in increased activity of protein:
- Cyp7a1, Hmgcr (PMID 10961725)

Epomediol results in increased expression of mRNA:
- Cyp7a1 (PMID 11473529)

Interactions in context:
- [Ethinyl Estradiol co-treated with epomediol] results in increased activity of GCLM protein (PMID 12071332)
- [Ethinyl Estradiol co-treated with epomediol] results in increased activity of GGT1 protein (PMID 12071332)
